Caption: Biosynthesis pathway I [].
Paper: Pyridinoacridine alkaloids of marine origin: NMR and MS spectral data, synthesis, biosynthesis and biological activity. Louis P Sandjo, et al. Beilstein J Org Chem. 2015;11:1667-1699. PMC4660921, F6
Pathway figure: Biosynthesis pathway I []
